Curated model of A. baumannii ATCC 19606 (BioModels MODEL2406250008): Fatty acid degradation
Organism: Acinetobacter baumannii ATCC 19606 = CIP 70.34 = JCM 6841
12 reactions and 31 genes.

- 2 Acetyl-CoA <-> CoA + Acetoacetyl-CoA in the cytoplasm. Acetyl-CoA:acetyl-CoA C-acetyltransferase (EC 2.3.1.9), encoded by PROKKA_02947 or PROKKA_01707 or PROKKA_01698 or PROKKA_03725.
- (S)-3-Hydroxybutanoyl-CoA + NAD+ <-> Acetoacetyl-CoA + NADH + H+ in the cytoplasm. (S)-3-Hydroxybutanoyl-CoA:NAD+ oxidoreductase (EC 1.1.1.35), encoded by PROKKA_03590 or PROKKA_02492 or PROKKA_00821.
- FAD + Butanoyl-CoA <-> Crotonoyl-CoA + FADH2 in the cytoplasm. butanoyl-CoA:electron-transfer flavoprotein 2,3-oxidoreductase (EC 1.3.3.6, 1.3.8.1, 1.3.8.7, 1.3.99.-), encoded by PROKKA_02811.
- (S)-3-Hydroxybutanoyl-CoA <-> Crotonoyl-CoA + H2O in the cytoplasm. (S)-3-hydroxybutanoyl-CoA hydro-lyase (EC 4.2.1.17), encoded by PROKKA_00996 or PROKKA_00568 or PROKKA_03338 or PROKKA_03672 or PROKKA_03728 or PROKKA_03089 or PROKKA_01638 or PROKKA_02023 or PROKKA_03742 or PROKKA_03721 or PROKKA_03671 or PROKKA_00204 or PROKKA_00821 or PROKKA_00997.
- ATP + CoA + Hexadecanoic acid -> Diphosphate + AMP + Palmitoyl-CoA in the cytoplasm. Palmitate:CoA ligase (AMP-forming) (EC 6.2.1.3), encoded by PROKKA_02813.
- 2 Reduced rubredoxin + NAD+ + H+ <-> 2 Oxidized rubredoxin + NADH in the cytoplasm. rubredoxin:NAD+ oxidoreductase (EC 1.18.1.1, 1.18.1.3, 1.18.1.4), encoded by PROKKA_00256 or PROKKA_00213.
- Alkane + 2 Reduced rubredoxin + Oxygen + 2 H+ -> 2 Oxidized rubredoxin + Primary alcohol + H2O in the cytoplasm. Alkane,reduced-rubredoxin:oxygen 1-oxidoreductase (EC 1.14.15.3), encoded by PROKKA_03039.
- Primary alcohol + NAD+ <-> Aldehyde + NADH in the cytoplasm. primary_alcohol:NAD+ oxidoreductase (EC 1.1.1.1, 1.1.1.71), encoded by PROKKA_02597 or PROKKA_01871 or PROKKA_02544 or PROKKA_02902.
- Glutaryl-CoA + FAD -> Crotonoyl-CoA + CO2 + FADH2 in the cytoplasm. glutaryl-CoA:electron-transfer flavoprotein 2,3-oxidoreductase (decarboxylating) (EC 1.3.8.6), encoded by PROKKA_00477.
- (S)-3-Hydroxybutanoyl-CoA <-> (R)-3-Hydroxybutanoyl-CoA in the cytoplasm. (S)-3-Hydroxybutanoyl-CoA 3-epimerase (EC 5.1.2.3), encoded by PROKKA_01708 or PROKKA_00821.
- FAD + Hexanoyl-CoA <-> FADH2 + trans-Hex-2-enoyl-CoA in the cytoplasm. hexanoyl-CoA:electron-transfer flavoprotein 2,3-oxidoreductase (EC 1.3.3.6, 1.3.8.1, 1.3.8.7, 1.3.8.8, 1.3.99.-), encoded by PROKKA_02811.
- cis,cis-3,6-Dodecadienoyl-CoA <-> trans,cis-Lauro-2,6-dienoyl-CoA in the cytoplasm. cis,cis-3,6-Dodecadienoyl-CoA delta3-cis-delta2-trans-isomerase (EC 5.3.3.8), encoded by PROKKA_00821.